MNXR167285: reaction in the MetaNetX namespace

Reaction: (9Z)-octadecenoyl-CoA + 1-tetradecanoyl-sn-glycerol 3-phosphate = 1-tetradecanoyl-2-(9Z)-octadecenoyl-sn-glycero-3-phosphate + CoA
Mass and charge balanced.
Compounds:
- (9Z)-octadecenoyl-CoA (MNXM1364155; chebi:57387), C39H64N7O17P3S, charge -4, SMILES CCCCCCCC/C=C\CCCCCCCC(=O)SCCNC(=O)CCNC(=O)[C@H](O)C(C)(C)COP(=O)([O-])OP(=O)([O-])OC[C@H]1O[C@@H](N2C=NC3=C2N=CN=C3N)[C@H](O)[C@@H]1OP(=O)([O-])[O-]
- 1-tetradecanoyl-sn-glycerol 3-phosphate (MNXM1371573; chebi:72683), C17H33O7P, charge -2, SMILES CCCCCCCCCCCCCC(=O)OC[C@@H](O)COP(=O)([O-])[O-]
- 1-tetradecanoyl-2-(9Z)-octadecenoyl-sn-glycero-3-phosphate (MNXM66349; chebi:74586), C35H65O8P, charge -2, SMILES CCCCCCCC/C=C\CCCCCCCC(=O)O[C@H](COC(=O)CCCCCCCCCCCCC)COP(=O)([O-])[O-]
- CoA (MNXM727276; chebi:57287), C21H32N7O16P3S, charge -4, SMILES CC(C)(COP(=O)([O-])OP(=O)([O-])OC[C@H]1O[C@@H](N2C=NC3=C2N=CN=C3N)[C@H](O)[C@@H]1OP(=O)([O-])[O-])[C@@H](O)C(=O)NCCC(=O)NCCS

The same reaction in each source database:
- Rhea 37187: 1-tetradecanoyl-sn-glycerol 3-phosphate + (9Z)-octadecenoyl-CoA = 1-tetradecanoyl-2-(9Z)-octadecenoyl-sn-glycero-3-phosphate + CoA
